Transcription factor: Alx4 (aristaless-like homeobox 4)
Species: Mus musculus
Database: TRRUST v2
Content: regulatory links found by sentence-based text mining and checked by hand

Activated targets (1):
- Fgf10 (fibroblast growth factor 10): PMID 25673119
